Organism: Homo sapiens
Location: Cytoplasm; Cell junction; Cell junction; synapse; synapse; postsynaptic cell membrane; postsynaptic density
General function: Cell cycle control, cell division, chromosome partitioning
Specific function: Postsynaptic density scaffolding protein. Binds and cross-links cytoplasmic regions of GRM1, GRM5, ITPR1, DNM3, RYR1, RYR2, SHANK1 and SHANK3. By physically linking GRM1 and GRM5 with ER-associated ITPR1 receptors, it aids the coupling of surface receptors to intracellular calcium release. May also couple GRM1 to PI3 kinase through its interaction with AGAP2. Isoform 1 regulates the trafficking and surface expression of GRM5. Isoform 3 acts as a natural dominant negative, in dynamic competition with constitutively expressed isoform 1 to regulate synaptic metabotropic glutamate function. Isoform 3, may be involved in the structural changes that occur at synapses during long-lasting neuronal plasticity and development
Domains: WH1 (PF00568)

Associated metabolites
Calcium

References
PMID 14702039, PMID 15489334, PMID 9808458, PMID 10464340, PMID 10851183

Protein: Homer protein homolog 1 (gene HOMER1, UniProt Q86YM7, HMDBP07732, locus 5q14.2); also called Homer-1